OptFlux repository model iAK692: L-Proline exchange
Organism: an organism that the file does not name
2 reactions.

reaction | equation | compartment | EC | gene rule | PMID
PROtex: L-proline transport via diffusion (extracellular to periplasm) | L-proline [cytosol] ⇌ L-proline [extra_organism] | several | - | - | - Closed in the default model.
Boundary reactions, extra_organism, closed by default: L-proline.